Erythropoietin mediates re-programming of endotoxin-tolerant macrophages through PI3K/AKT signaling and protects mice against secondary infection
Erythropoietin mediates re-programming of endotoxin-tolerant macrophages through PI3K/AKT signaling and protects mice against secondary infection. Xue Zhang, et al. Front Immunol. 2022;13:938944. PMC9396350, F6

Hypothesis schema depicting the mechanism of endotoxin-tolerant re-programming mediated by EPO in macrophages. EPO is induced by initial LPS exposure through upregulation of HIF-1α. Binding of EPO to its receptor EPOR expressed on macrophages leads to activation of PI3K/AKT pathway, which further upregulated expressions of Irak3 (a negative regulator of LPS response) and Wdr5 (a core scaffolding component of histone methyltransferase complexes). When tolerized macrophages were challenged with a secondary dose of LPS, expression of proinflammatory genes such as Il1b, Il6, and Tnfa was robustly suppressed by IRAK3 via negative regulation of NF-κB, whereas the expression of host protective genes including Cnlp, Marco, and Vegfc in macrophages was upregulated by WDR5-induced histone methylation. In addition, SAL promotes re-programming of endotoxin-tolerant macrophages by inducing endogenous EPO through upregulation of Hif1a.

Possible Homo sapiens genes, matched automatically to the figure's text: TLR4, EPO, JAK2, EPOR, WDR5, IRAK3, MARCO, VEGFC
Possible Mus musculus genes, matched automatically to the figure's text: oh, Epo, Jak2, Epor, Wdr5, Irak3, Marco, Vegfc
